MNXR132503: kynurenine--oxoglutarate transaminase

Reaction: L-alanine + kynurenate = pyruvate + L-kynurenine
Not balanced or not checked.
Compounds:
- L-alanine (MNXM1105732; chebi:57972), C3H7NO2, charge 0, SMILES C[C@H]([NH3+])C(=O)[O-]
- kynurenate (MNXM1113; chebi:58454), C10H6NO3, charge -1, SMILES O=C([O-])C1=NC2=C(C=CC=C2)C(O)=C1
- pyruvate (MNXM23; chebi:15361), C3H3O3, charge -1, SMILES CC(=O)C(=O)[O-]
- L-kynurenine (MNXM733142; chebi:57959), C10H12N2O3, charge 0, SMILES NC1=CC=CC=C1C(=O)C[C@H]([NH3+])C(=O)[O-]
EC numbers: 2.6.1.7 (kynurenine--oxoglutarate transaminase)

The same reaction in each source database:
- SABIO-RK 13965: Pyruvate + L-Kynurenine = L-Alanine + 4-Hydroxy-2-quinolinecarboxylic acid
